TBX15 (T-box transcription factor 15)
Homo sapiens, CollecTRI

Content: signed transcription factor to target gene interactions collected from curated and text-mined resources

Targets with no sign in the literature, counted as activated by default (29):
- BGLAP (bone gamma-carboxyglutamate protein): ExTRI; PMID 23092676, 9819228
- CD44 (CD44 molecule (IN blood group)): ExTRI; PMID 18596044
- COL2A1 (collagen type II alpha 1 chain): ExTRI; PMID 11447232
- DLD (dihydrolipoamide dehydrogenase): ExTRI; PMID 9683671
- DNASE2B (deoxyribonuclease 2 beta): ExTRI; PMID 23507146
- DOT1L (DOT1 like histone lysine methyltransferase): ExTRI; PMID 18528488
- EGFR (epidermal growth factor receptor): ExTRI; PMID 22139077
- ESR2 (estrogen receptor 2): ExTRI; PMID 24068253
- FADD (Fas associated via death domain): ExTRI; PMID 15376191
- GJA1 (gap junction protein alpha 1): ExTRI; PMID 15354864
- HTR1A (5-hydroxytryptamine receptor 1A): ExTRI; PMID 14756806
- IGF1R (insulin like growth factor 1 receptor): ExTRI; PMID 12089352
- KL (klotho): ExTRI; PMID 9683671
- LHCGR (luteinizing hormone/choriogonadotropin receptor): ExTRI; PMID 18596044
- MSI1 (musashi RNA binding protein 1): ExTRI; PMID 22113197
- PLIN2 (perilipin 2): ExTRI; PMID 20950277
- PSMD10 (proteasome 26S subunit, non-ATPase 10): ExTRI; PMID 23172628
- RASSF1 (Ras association domain family member 1): ExTRI; PMID 22762887
- RB1 (RB transcriptional corepressor 1): ExTRI; PMID 18596044
- SCNN1A (sodium channel epithelial 1 subunit alpha): ExTRI; PMID 18528488
- SENP2 (SUMO specific peptidase 2): ExTRI; PMID 23224591
- SERPINA1 (serpin family A member 1): ExTRI; PMID 2835657
- SMC3 (structural maintenance of chromosomes 3): ExTRI; PMID 22669741
- TBX15 (T-box transcription factor 15): ExTRI; PMID 20962579
- TBX2 (T-box transcription factor 2): ExTRI; PMID 15354864
- TERT (telomerase reverse transcriptase): ExTRI; PMID 10986277
- TFAP2A (transcription factor AP-2 alpha): ExTRI; PMID 23085542
- TP53 (tumor protein p53): ExTRI; PMID 8957077
- TRIM28 (tripartite motif containing 28): ExTRI; PMID 17942393
